Reaction: 3-phosphonopyruvate + H(+) + L-glutamate = 2-oxoglutarate + 2-amino-3-phosphonopropanoic acid
Mass and charge balanced.

The same reaction in each source database:
- KEGG: 3-Phosphonopyruvate + L-Glutamate <=> 2-Amino-3-phosphonopropanoate + 2-Oxoglutarate
- ModelSEED: L-Glutamate + 3-Phosphonopyruvate = 2-Oxoglutarate + Phosphonoalanine

Names: R04051
EC numbers: 2.6.1.-
Source identifiers: KEGG R04051, ModelSEED rxn02844
MetaNetX MNXR108621
